A KEGG module

## Reaction steps
1) Anthranilate => Anthraniloyl-CoA. ATP + Anthranilate + CoA <=> AMP + Diphosphate + Anthraniloyl-CoA (R00982, EC 6.2.1.32); catalysed by anthranilate-CoA ligase (auaEII, K09460).
2) Anthraniloyl-CoA => 2-Methylquinolin-4-ol. Anthraniloyl-CoA + 2 Malonyl-CoA <=> 2-Methylquinolin-4-ol + 3 CO2 + 3 CoA (R12049, EC 2.3.1.-); catalysed by acyl carrier protein (acpP, acpM, K02078), PKS ketosynthase (KS/KS alpha) (auaC, K14245), PKS chain-length factor (CLF/KS beta) (auaD, K14246), anthranilate-CoA-ACP transferase (auaE, K22798). Genes: E. coli acpP.
3) 2-Methylquinolin-4-ol => Aurachin D. 2-Methylquinolin-4-ol + trans,trans-Farnesyl diphosphate <=> Aurachin D + Diphosphate (R12050, EC 2.5.1.-); catalysed by 2-methyl-4-hydroxyquinoline prenyltransferase (auaA, K22799).
4) Aurachin D => Aurachin C. Aurachin D + NADPH + H+ + Oxygen <=> Aurachin C + NADP+ + H2O (R12051, EC 1.14.13.-); catalysed by aurachin D monooxygenase (auaF, K22800).
5) Aurachin C => 4-Hydroxy-2-methyl-3-oxo-4-[(2E,6E)-farnesyl]-3,4-dihydroquinoline 1-oxide. Aurachin C + NADH + H+ + Oxygen <=> 4-Hydroxy-2-methyl-3-oxo-4-[(2E,6E)-farnesyl]-3,4-dihydroquinoline 1-oxide + NAD+ + H2O (R11382, EC 1.14.13.222); catalysed by aurachin C monooxygenase/isomerase (auaG, K21272). Alternatively: Aurachin C + NADPH + H+ + Oxygen <=> 4-Hydroxy-2-methyl-3-oxo-4-[(2E,6E)-farnesyl]-3,4-dihydroquinoline 1-oxide + NADP+ + H2O (R11383, EC 1.14.13.222); catalysed by aurachin C monooxygenase/isomerase (auaG, K21272).
6) 4-Hydroxy-2-methyl-3-oxo-4-[(2E,6E)-farnesyl]-3,4-dihydroquinoline 1-oxide => Aurachin B. Aurachin B + NAD+ + H2O <=> 4-Hydroxy-2-methyl-3-oxo-4-[(2E,6E)-farnesyl]-3,4-dihydroquinoline 1-oxide + NADH + H+ (R11149, EC 1.1.1.394); catalysed by aurachin B dehydrogenase (auaH, K21271).
7) Aurachin B => Aurachin B epoxide. Aurachin B + NADPH + H+ + Oxygen <=> Aurachin B epoxide + NADP+ + H2O (R12052, EC 1.14.13.-); catalysed by aurachin B monooxygenase (auaJ, K22801). Alternatively: Aurachin B + NADH + H+ + Oxygen <=> Aurachin B epoxide + NAD+ + H2O (R12053, EC 1.14.13.-); catalysed by aurachin B monooxygenase (auaJ, K22801).
8) Aurachin B epoxide => Aurachin A. Aurachin B epoxide <=> Aurachin A (R12054); catalysed by aurichin B epoxide hydrolase (auaI, K22802).

## Required orthologs, block by block
1) anthranilate-CoA ligase (auaEII, K09460)
2) complex of acyl carrier protein (acpP, acpM, K02078) + PKS ketosynthase (KS/KS alpha) (auaC, K14245) + PKS chain-length factor (CLF/KS beta) (auaD, K14246) + anthranilate-CoA-ACP transferase (auaE, K22798)
3) 2-methyl-4-hydroxyquinoline prenyltransferase (auaA, K22799)
4) aurachin D monooxygenase (auaF, K22800)
5) aurachin C monooxygenase/isomerase (auaG, K21272)
6) aurachin B dehydrogenase (auaH, K21271)
7) aurachin B monooxygenase (auaJ, K22801)
8) aurichin B epoxide hydrolase (auaI, K22802)

## Logical definition
K09460 K02078+K14245+K14246+K22798 K22799 K22800 K21272 K21271 K22801 K22802

Name of this module: Aurachin biosynthesis, anthranilate => aurachin A
KEGG module M00848
Class: Pathway modules > Biosynthesis of other secondary metabolites > Biosynthesis of other antibiotics

## Pathways
- Biosynthesis of various antibiotics (map00998)
- Metabolic pathways (map01100)
- Biosynthesis of secondary metabolites (map01110)

## References
- Pistorius D et al. Unprecedented anthranilate priming involving two enzymes of the acyl adenylating superfamily in aurachin biosynthesis. J Am Chem Soc 133:12362-5 (2011) doi:10.1021/ja203653w
- Sandmann A et al. A Type II polyketide synthase from the gram-negative Bacterium Stigmatella aurantiaca is involved in Aurachin alkaloid biosynthesis. Angew Chem Int Ed Engl 46:2712-6 (2007) doi:10.1002/anie.200603513
- Kitagawa W et al. Cloning and heterologous expression of the aurachin RE biosynthesis gene cluster afford a new cytochrome P450 for quinoline N-hydroxylation. Chembiochem 14:1085-93 (2013) doi:10.1002/cbic.201300167
